MNXR169832: bacteriochlorophyllide c C-7(1)-hydroxylase

Reaction: 2 5'-deoxyadenosine (MNXM1103313) + a bacteriochlorophyllide e (MNXM164451) + 2 H(+) (MNXM1) + 2 L-methionine (MNXM738804) = 2 S-adenosyl-L-methionine (MNXM1363767) + a bacteriochlorophyllide c (MNXM726549) + H2O (WATER)
Mass and charge balanced.
EC numbers: 1.17.98.2 (bacteriochlorophyllide c C-7(1)-hydroxylase)

The same reaction in each source database:
- Rhea 52252: a bacteriochlorophyllide c + 2 S-adenosyl-L-methionine + H2O = a bacteriochlorophyllide e + 2 5'-deoxyadenosine + 2 L-methionine + 2 H(+)
